# BCHE-VTN complex

Organism: Homo sapiens
Source: CORUM
Cell line: human blood serum
Purification: coimmunoprecipitation; mass spectrometry studies of complexes; pull down; western blot
Reference: PMID 34639003

Butyrylcholinesterase (BChE), an enzyme existing mainly as a glycosylated soluble tetramer, plays an important role in the metabolism of many drugs. Binding studies revealed that BChE interacts with a number of proteins in the human serum. Pull-down studies showed that probably all detected keratin and the immune system proteins bind non-specifically, while proteins, i.e., ApoA-I, clusterin, vitronectin, and serum albumin, seem to bind more specifically to BChE protein.

Subunits (2):
- VTN (vitronectin): Vitronectin
- BCHE (butyrylcholinesterase): Cholinesterase

Functions: cholinesterase activity
Drugs: Tacrine was withdrawn from the market in 2013 due to its hepatotoxicity (PMID: 31311169).
